Causal activity model. Organism: Mus musculus.

1. hydroxylysine kinase activity, enabled by Hykk [PMID 22241472]
   GTP(4-) + 5-hydroxylysine => erythro-5-phosphonooxy-L-lysine + GDP(3-)
   occurs in: mitochondrial matrix [PMID 22241472]
   part of: non-proteinogenic amino acid catabolic process (primary input 5-hydroxylysine) [PMID 22241472]
   provides input for step 2 (Phykpl lyase activity)

2. lyase activity, enabled by Phykpl [PMID 22241472]
   water + erythro-5-phosphonooxy-L-lysine => ammonia + hydrogenphosphate + L-allysine zwitterion
   occurs in: mitochondrial matrix [PMID 22241472]
   part of: non-proteinogenic amino acid catabolic process (primary input 5-hydroxylysine) [PMID 22241472]
   provides input for step 3 (Aldh7a1 L-aminoadipate-semialdehyde dehydrogenase [NAD(P)+] activity)

3. L-aminoadipate-semialdehyde dehydrogenase [NAD(P)+] activity, enabled by Aldh7a1 [PMID 32969477]
   water + NAD(1-) + L-allysine zwitterion => hydron + NADH(2-) + L-2-aminoadipate(1-)
   occurs in: mitochondrial matrix [PMID 20207735]
   part of: non-proteinogenic amino acid catabolic process (primary input 5-hydroxylysine) [PMID 32969477, PMID 39661514]
   provides input for step 4 (Aadat L-2-aminoadipate:2-oxoglutarate transaminase activity)

4. L-2-aminoadipate:2-oxoglutarate transaminase activity, enabled by Aadat [PMID 12126930, PMID 20923787]
   2-oxoglutarate(2-) + L-2-aminoadipate(1-) => 2-oxoadipic acid + L-glutamate(1-)
   occurs in: mitochondrial matrix [PMID 12126930]
   part of: non-proteinogenic amino acid catabolic process (primary input 5-hydroxylysine) [PMID 12126930, PMID 39661514]
   provides input for step 5 (Dhtkd1 oxidoreductase activity, acting on the aldehyde or oxo group of donors, disulfide as acceptor)

5. oxidoreductase activity, acting on the aldehyde or oxo group of donors, disulfide as acceptor, enabled by Dhtkd1 [PMID 28545977]
   occurs in: mitochondrial matrix [PMID 28545977]
   part of: non-proteinogenic amino acid catabolic process (primary input 5-hydroxylysine) [PMID 28545977]
   provides input for step 6 (Dlst peptide glutaryltransferase activity)

6. peptide glutaryltransferase activity, enabled by Dlst [PMID 29191460]
   occurs in: mitochondrial matrix [PMID 32160276]
   output: glutaryl-CoA(5-)
   part of: non-proteinogenic amino acid catabolic process (primary input 5-hydroxylysine) [PMID 32695416]

Gene products: Aadat, Aldh7a1, Dhtkd1, Dlst, Hykk, Phykpl

Model: 5-hydroxylysine catabolic process 1 (Mouse)
changed to non-proteinogenic amino acid catabolic process since alpha-amino acid catabolic process and hydroxylysine catabolic process had already been obsoleted.